LURAP1L-AS1 (Homo sapiens): relations recorded in Comparative Toxicogenomics Database

LURAP1L-AS1 is affected by Didecyldimethylammonium [PMID 32763356]; sodium arsenite [PMID 34032870].